pip5k1aa (ZFIN:ZDB-GENE-050522-517)
GO-CAM causal activity model. Organism: Danio rerio.

Annotated activities:
- pip5k1aa has 1-phosphatidylinositol-4-phosphate 5-kinase activity [direct assay: PMID 27439870, PMID 29959184]
- pip5k1aa has ATP binding [direct assay: PMID 29959184]
- pip5k1aa has lipid kinase activity [direct assay: PMID 26365782]
Other statements:
- pip5k1aa has no recorded location [no data found: GO_REF:0000015]